ENY2: pathway-derived functional interactions
Reactome functional interaction network. Organism: Homo sapiens.

ENY2 is acted on by [expression control] SIX5.
ENY2 is functionally linked, without direction, to [same complex] ATXN7, ATXN7L3, KAT2A, SAP130, SGF29, SUPT20H, SUPT3H, SUPT7L, TADA1, TADA2B, TADA3, TAF10, TAF12, TAF5L, TAF6L, TAF9, TRRAP, USP22.